A KEGG ortholog group

Pathways:
* Ras signaling pathway (map04014)

Functional classification:
* KEGG Orthology (KO) > Brite Hierarchies > Protein families: genetic information processing > Membrane trafficking
* Membrane trafficking > Exocytosis > Tethering complex > Exocyst complex assembly proteins

The ortholog described above: Ral GTPase-activating protein subunit beta
KEGG ortholog K25769
Symbol: RALGAPB

Genes in model organisms:
* Homo sapiens (human): RALGAPB
* Mus musculus (house mouse): Ralgapb
* Drosophila melanogaster (fruit fly): CG34408
* Caenorhabditis elegans (nematode): hgap-2
* Rattus norvegicus (rat): Ralgapb
* Danio rerio (zebrafish): ralgapb

Cross-references:
* GO: 0005096

References:
* Shirakawa R et al. Tuberous sclerosis tumor suppressor complex-like complexes act as GTPase-activating proteins for Ral GTPases. J Biol Chem 284:21580-8 (2009) PMID:19520869
